Organism: Chlamydia trachomatis serovar L2b (strain UCH-1/proctitis)

Member: Phospho-N-acetylmuramoyl-pentapeptide-transferase, gene mraY (CTLon_0126), UniProt B0BAL2, EC 2.7.8.13
  UDP-N-acetyl-alpha-D-muramoyl-L-alanyl-gamma-D-glutamyl-meso-2,6-diaminopimeloyl-D-alanyl-D-alanine + di-trans,octa-cis-undecaprenyl phosphate = di-trans,octa-cis-undecaprenyl diphospho-N-acetyl-alpha-D-muramoyl-L-alanyl-D-glutamyl-meso-2,6-diaminopimeloyl-D-alanyl-D-alanine + UMP [RHEA:28386]
  Cofactors: Mg(2+)
  Location: Cell inner membrane; Multi-pass membrane protein
  Evidence for the pathway: by sequence model
Member: UDP-N-acetylenolpyruvoylglucosamine reductase, gene murB (CTLon_0203), UniProt B0BAT9, EC 1.3.1.98
  UDP-N-acetyl-alpha-D-muramate + NADP(+) = UDP-N-acetyl-3-O-(1-carboxyvinyl)-alpha-D-glucosamine + NADPH + H(+) [RHEA:12248]
  Cofactors: FAD
  Location: Cytoplasm
  Function: Cell wall formation.
  Evidence for the pathway: by sequence model
Member: UDP-N-acetylmuramoylalanine--D-glutamate ligase, gene murD (CTLon_0127), UniProt B0BAL3, EC 6.3.2.9
  UDP-N-acetyl-alpha-D-muramoyl-L-alanine + D-glutamate + ATP = UDP-N-acetyl-alpha-D-muramoyl-L-alanyl-D-glutamate + ADP + phosphate + H(+) [RHEA:16429]
  Location: Cytoplasm
  Evidence for the pathway: by sequence model
Member: UDP-N-acetylglucosamine--N-acetylmuramyl-(pentapeptide) pyrophosphoryl-undecaprenol N-acetylglucosamine transferase, gene murG (CTLon_0130), UniProt B0BAL6, EC 2.4.1.227
  di-trans,octa-cis-undecaprenyl diphospho-N-acetyl-alpha-D-muramoyl-L-alanyl-D-glutamyl-meso-2,6-diaminopimeloyl-D-alanyl-D-alanine + UDP-N-acetyl-alpha-D-glucosamine = di-trans,octa-cis-undecaprenyl diphospho-[N-acetyl-alpha-D-glucosaminyl-(1->4)]-N-acetyl-alpha-D-muramoyl-L-alanyl-D-glutamyl-meso-2,6-diaminopimeloyl-D-alanyl-D-alanine + UDP + H(+) [RHEA:31227]
  Location: Cell inner membrane; Peripheral membrane protein; Cytoplasmic side
  Evidence for the pathway: by sequence model

Pathway: peptidoglycan biosynthesis (cell wall biogenesis) in Chlamydia trachomatis serovar L2b (strain UCH-1/proctitis).
